EC 1.13.11.52: indoleamine 2,3-dioxygenase (BRENDA) (part 10 of 19)
Reaction: D-tryptophan + O2 = N-formyl-D-kynurenine
Function in Homo sapiens: active site-inhibitor interactions, overview. Importance of the Ser167 and the Cys129 residues in the IDO1 active site [Tomek 2017]; physiological function (indoleamine 2,3-dioxygenase depletes tryptophan, activates general control non-derepressible 2 kinase and down-regulates key enzymes involved in fatty acid synthesis in primary human CD4+ T cells. Indoleamine 2,3-dioxygenase is expressed in antigen-presenting cells and exerts immunosuppressive effects on CD4+ T cells through the inhibition of aerobic glycolysis or through downregulation of key enzymes that directly or indirectly promote fatty acid synthesis, a prerequisite for CD4+ T-cell proliferation and differentiation into effector cell lineages. IDO activates GCN2 kinase which inhibits CD4+ T-cell proliferation) [Eleftheriadis 2015]; physiological function (indoleamine 2,3-dioxygenase, by degrading L-tryptophan, enhances carnitine palmitoyltransferase I activity and fatty acid oxidation, and exerts fatty acid-dependent effects in human alloreactive CD4+ T-cells. The enzyme has an immunoregulatory role in various models of autoimmunity and allotransplantation. IDO increases fatty acid oxidation in mixed lymphocyte reactions and CPT1 enzymatic activity in mixed lymphocyte reaction-derived CD4+ T-cells. IDO decreases ACC2 expression, whereas it increases the level of phosphorylated ACC2 in mixed lymphocyte reaction-derived CD4+ T-cells. IDO increases L-tryptophan degradation in mixed lymphocyte reactions enhances eIF2alpha phosphorylation and CYP1A1 expression in mixed lymphocyte reaction-derived CD4+ T-cells, but does not affect p70S6K phosphorylation in mixed lymphocyte reaction-derived CD4+ T-cells) [Eleftheriadis 2016]; metabolism (the initial and rate-limiting step of the kynurenine pathway involves oxidation of L-Trp toN-formylkynurenine. This is an O2-dependent process and catalyzed by indoleamine 2,3-dioxygenase and tryptophan 2,3-dioxygenase, EC 1.13.11.11) [Booth 2015]; evolution (indoleamine 2,3-dioxygenase (IDO) and tryptophan 2,3-dioxygenase (TDO, EC 1.13.11.11) enzymes have independently evolved to catalyze the first step in the catabolism of tryptophan (L-Trp) through the kynurenine pathway. Enzyme TDO is found in almost all metazoan and many bacterial species, but not in fungi, distribution of IDO/TDO genes among invertebrates, overview. Some lineages have independently generated multiple IDO paralogues through gene duplications. Only mammalian IDO1s and fungal typical IDOs have high affinity and catalytic efficiency for L-Trp catabolism, comparable to TDOs. Invertebrate IDO enzymes have low affinity and catalytic efficiency for L-Trp catabolism. Phylogenetic analysis. the phylogenetic distribution of low catalytic-efficiency IDOs indicates the ancestral IDO also had low affinity and catalytic efficiency for L-Trp catabolism. IDOs with high catalytic-efficiency for L-Trp catabolism may have evolved in certain lineages to fulfill particular biological roles. The low catalytic efficiency IDOs have been well conserved in a number of lineages throughout their evolution, although it is not clear that the enzymes contribute significantly to L-Trp catabolism in these species) [Yuasa 2015]
Function in Homo sapiens: metabolism (the first and rate limiting step of the kynurenine pathway is carried out by two heme-containing enzymes, tryptophan 2,3-dioxygenase (TDO, EC 1.13.11.11) and indoleamine 2,3-dioxygenase (IDO), which differ in their tissue distribution and regulation) [Wu 2015]; IDO homology modeling, overview [Wu 2015]; physiological function (the enzyme is involved in L-tryptophan catabolism to produce bioactive metabolites including kynurenine, kynurenic acid, quinolinic acid, and the coenzyme NAD+ via the kynurenine pathway) [Wu 2015]; physiological function (the immunoregulatory enzyme indoleamine 2,3-dioxygenase (IDO) suppresses T-cell responses and promotes immune tolerance in tumor resistance, indoleamine 2,3-dioxygenase regulates T cell activity through Vav1/Rac pathway, the inhibitory effects of IDO on T cell immune responses may occur through the downregulation of Vav1 protein expression and the suppression of Vav1/Rac cascade . Enzyme IDO cannot downregulate the expression of the two early signal transductions, namely, ZAP-70 and CD3lambda) [Li 2017]; physiological function (the enzyme catalyzes the first and rate-limiting step in the degradation of L-tryptophan, has an important immunomodulatory function. The activity of IDO1 increases in various inflammatory diseases, including tumors, autoimmune diseases, and different kinds of inflammation) [Yamamoto 2014]; physiological function (the enzyme catalyses the first and rate-limiting step in the metabolism of L-tryptophan. Degradation of L-Trp leads to the production of several immunosuppressive metabolites, including N-formyl kynurenine and kynurenine. Enzyme IDO-1 also plays a crucial role in immune suppression and tumour induced tolerance. IDO-1 acts as an inducible negative regulator of T cell viability, proliferation and activation) [Costabile 2017]; drug target (the enzyme is an anti-cancer drug target) [Lin 2018]; drug target (the enzyme is an attractive target for cancer immunotherapy) [Griglio 2018]; physiological function (the enzyme plays a crucial role in immune tolerance) [Griglio 2018]; metabolism (overexpression of indoleamine 2,3-dioxygenase in tumor microenvironment results in tumor immune escape) [Kong 2020]; physiological function (in the tryptophan-nicotinamide pathway, indoleamine 2,3-dioxygenase 1 (IDO1) participates in the first step and catalyzes the formation of N-formylkynurnine by promoting the oxidative cleavage of indole 2,3-double bonds) [Kong 2020]
Function in Homo sapiens: drug target (Indoleamine 2,3-dioxygenase 1 (IDO1) and tryptophan 2,3-dioxygenase (TDO) are promising drug development targets due to their implications in pathologies such as cancer and neurodegenerative diseases. IDO1/TDO dual inhibitors and provides chemical molecules for potential development into drugs) [Li 2020]; physiological function (the enzyme is overactivated or overexpressed in many human cancers, which is associated with poor patient outcomes) [Li 2020]; drug target (combined treatment of cancer cells in vitro with indoleamine 2,3-dioxygenase 1-specific antisense oligonucleotides and small molecule inhibitors can reduce the production of kynurenine by cancer cells in a synergistic manner) [Klar 2020]; physiological function (key enzyme in degradation of tryptophan into immunosuppressive kynurenine) [Klar 2020]; drug target (the enzyme is a promising target for cancer immunotherapy) [Xu 2017]; physiological function (the enzyme plays an important role in the immune escape of tumors) [Xu 2017]; drug target (the enzyme is a tumour cell survival factor that causes immune escape in several types of cancer) [Kwon 2019]; metabolism (the enzyme is a tumour cell survival factor that causes immune escape in several types of cancer) [Kwon 2019]; metabolism (the enzyme catalyzes the rate limiting step in the kynurenine pathway of tryptophan metabolism, which is involved in immunity, neuronal function, and aging) [Roehrig 2019]; physiological function (the enzyme catalyzes the rate limiting step in the kynurenine pathway of tryptophan metabolism, which is involved in immunity, neuronal function, and aging) [Roehrig 2019]; drug target (human indoleamine 2,3-dioxygenase 1 (hIDO1) and tryptophan 2,3-dioxygenase (hTDO) are closely linked to the pathogenesis of Parkinson's disease) [Ning 2021]; metabolism (infection of THP-1 cells with GRA15-intact Toxoplasma gondii produces IL-1beta in a manner dependent on NLRP3 and caspase-1. This leads to an indirect reduction in IDO1 proteins, thereby supporting parasite growth in human cells) [Bando 2018]; physiological function (IFN-gamma stimulates the expression of indoleamine 2,3-dioxygenase to degrade tryptophan, an essential nutritional amino acid for the intracellular growth of Toxoplasma gondii in human cells) [Bando 2018]; drug target (as an immunosuppressive enzyme, indoleamine 2,3-dioxygenase 1 is considered a promising target for oncology immunotherapy) [Zhao 2019]; physiological function (the enzyme catalyses the rate-limiting step in the kynurenine pathway, an important biochemical mechanism for immunological responsecancers express tryptophan catabolising enzymes indoleamine 2,3-dioxygenase 1 (IDO1) and tryptophan 2,3-dioxygenase (TDO2) to produce immunosuppressive tryptophan metabolites that undermine thr immune systems of patients, leading to poor disease outcomes) [Sari 2019]
Function in Homo sapiens: drug target (conversion of tryptophan to N-formylkynurenine is the first and rate-limiting step of the tryptophan metabolic pathway (i.e., the kynurenine pathway). This conversion is catalyzed by three enzyme isoforms: indoleamine 2,3-dioxygenase 1 (IDO1), indoleamine 2,3-dioxygenase 2 (IDO2), and tryptophan-2,3-dioxygenase (TDO). As this pathway generates numerous metabolites that are involved in various pathological conditions, IDOs and TDO represent important targets for therapeutic intervention. Despite their poor sequence similarities, their active sites are highly conserved, and therefore allow the design of inhibitors with multiple activities that can target at least two isoforms) [Dolsak 2021]; physiological function (conversion of tryptophan to N-formylkynurenine is the first and rate-limiting step of the tryptophan metabolic pathway (i.e., the kynurenine pathway). This conversion is catalyzed by three enzyme isoforms: indoleamine 2,3-dioxygenase 1 (IDO1), indoleamine 2,3-dioxygenase 2 (IDO2), and tryptophan-2,3-dioxygenase (TDO)) [Dolsak 2021]
Expression in Homo sapiens: up-regulated (TLR9 ligand CpG, soluble CTLA4 or interferon-gamma induce IDO expression) [Soerensen 2011]; down-regulated (IDO expression is negatively regulated by interleukin-4, nitric oxide and transforming growth factor-beta) [Di Pucchio 2010]; up-regulated (IDO expression is positively regulated by interferon-gamma, CD40 ligand, COX-2, lipopolysaccharide, tumor necrosis factor-alpha, and hepatocyte growth factor) [Di Pucchio 2010]; up-regulated (interferon-gamma induces the expression of indoleamine 2,3-dioxygenase, an 100fold and 200fold increase in IDO activity is detected with IFN-gamma concentrations of 5 and 10 units/ml, respectively) [Mailankot 2010]; down-regulated (sodium butyrate down-regulates indoleamine 2,3-dioxygenase at the transcriptional and post-transcriptional levels. Treatment with sodium butyrate (up to 0.2 mM) significantly reduces IDO induction, which is almost completely inhibited at a concentration of 0.5 mM. Sodium butyrate causes a ubiquitin-mediated proteasomal degradation process that contributes to degradation of IDO. Treatment with bortezomib significantly represses sodium butyrate-induced down-regulation of IDO protein) [Jiang 2010]; up-regulated (IDO expression is induced by interferon-gamma. IDO is detected when exposed to 100 units/ml IFN-gamma for 4 h and is enhanced by continuous exposure to IFN-gamma) [Jiang 2010]; up-regulated (IDO activity is increased during severe sepsis and septic shock and is associated with mortality. IDO activity is maximal in culture after 3 days of interferon-gamma stimulation) [Tattevin 2010]; up-regulated (treatment with 1000 units/ml interferon-gamma increases the PDL-1 cell surface expression and the IDO activity) [Avril 2010]; up-regulated (treatment with 25 ng HIV-1 clade B Tat protein significantly upregulates IDO gene and protein expression 24 h after incubation compared to HIV-1 clade C Tat protein) [Samikkannu 2010]; IDO expression is not induced by interferon-alpha [Mao 2011]; up-regulated (IDO is an interferon-gamma-induced enzyme) [Mao 2011]; up-regulated (IDO-1 levels are increased in Alzheimer's disease brains compared to controls) [Bonda 2010]; up-regulated (IDO1 expression is upregulated by cytokines such as IFN-gamma, e.g. in HELA cells, IDO2 mRNA expression is upregulated in response to IFN-gamma in some cancer cell lines as well and human mesenchymal stem cells) [Fatokun 2013]; up-regulated (the enzyme is cytokine-inducible) [Kolawole 2015]; down-regulated (the methanol extracts of Myoga flower buds, which are traditional Japanese foods, and labdane-type diterpene galanal derived from Myoga flowers significantly suppress IDO1 activity) [Yamamoto 2014]
Expression in Homo sapiens: suppressive effect of plant extracts or phytochemicals on IDO1 induction and activity [Yamamoto 2014]; down-regulated (arachinoate and the prostaglandin metabolite, PGD2, repress the IFNgamma mediated activity of IDO-1 in THP-1 cells and human monocytes) [Costabile 2017]; up-regulated (IFN-gamma stimulates the expression of indoleamine 2,3-dioxygenase) [Bando 2018]; up-regulated (treated with interferon gamma stimulates hIDO1 expression) [Dolsak 2021]
Localisation in Homo sapiens: cytosol [Badawy 1979, Thomas 1994, Kudo 2000]; expressed in epithelial cells but not in mature fiber cells [Takikawa 2001]; cytoplasm [Kudo 2000, Mouratidis 2010, Orabona 2011]
Source tissue in Homo sapiens: liver [Badawy 1979, Watanabe 1980, Yasui 1986, Basran 2008, Ball 2007, Schmidt 2009, Cherayil 2009, Capece 2011, Pantouris 2014, Wu 2015, Gonzalez Esquivel 2017]; mononuclear phagocyte (IFNgamma-primed) [Thomas 1994]; peripheral blood mononuclear cell [Thomas 1994, Soerensen 2011, Tattevin 2010]; macrophage (enzyme is induced in monocyte-derived macrophages treated with human recombinant interferon-beta or interferon gamma) [Hissong 1995]; lens cortex (anterior and bow region) [Takikawa 2001]; placenta [Kudo 2001, Kudo 2000, Kudo 2004b, Sedlmayr 2002, Nishizawa 2010, Gonzalez Esquivel 2017]; placental enzyme is not expressed in the maternal facing brush border membrane of syncytiotrophoblast [Kudo 2000]; placenta (brush border microvillous plasma membranes of placental syncytiotrophoblast) [Kudo 2000]; syncytiotrophoblast (brush border microvillous plasma membranes of placental syncytiotrophoblast) [Kudo 2000]; monocyte [Musso 1994]; dendritic cell (CD123+/CCR6+ dendritic cells do not constitutively express indoleamine 2,3-dioxygenase, and, even if they express the enzyme after interferon-gamma treatment, they possess only limited T-cell regulatory function) [Terness 2002]; brain [Comings 1995, Thomas 1999, Wu 2015]; fibroblast [Kadoya 1992, Di Pucchio 2010]; fibroblast (diploid fibroblast cells FS-4) [Dai 1990]; lung [Tone 1990, Yasui 1986, Takikawa 2005, Gonzalez Esquivel 2017]; astrocyte [Kwidzinski 2003, Gonzalez Esquivel 2017]; central nervous system [Kwidzinski 2003]; microglia [Kwidzinski 2003, Gonzalez Esquivel 2017]; lens (enzyme activity is detected in all lenses ranging from 26 to 80 years and there are no clear relationship of IDO activity with age) [Takikawa 2003]; cervical cancer cell line [Sedlmayr 2003]; cervical carcinoma cell [Sedlmayr 2003]; endometrioid carcinoma cell (epithelium) [Sedlmayr 2003]; epithelium (of uterine endometrium and cervix) [Sedlmayr 2003]; cell in the peritumoral infiltrate of the stroma [Sedlmayr 2003]; stromal cell (peritumoral infiltrate) [Sedlmayr 2003]; uterine cervix (epithelium) [Sedlmayr 2003]; uterine endometrium (epithelium) [Sedlmayr 2003]; endometrium (despite suppression by progesterone, indoleamine 2,3-dioxygenase expression in endometrial stromal cells may increase during decidualization due to stimulation by interferon-gamma secreted by infiltrating leukocytes) [Kudo 2004a]; Langerhans cell (Langerhans cells possess an immunoregulatory function in promoting T cell tolerance by production of IDO) [von Bubnoff 2004]
Source tissue in Homo sapiens: blastocyst (detectable immunohistochemically from day 6) [Kudo 2004b]; cytotrophoblast (extravillous) [Kudo 2004b]; embryo [Kudo 2004b]; macrophage (in the villous stroma and in the fetal membrane) [Kudo 2004b]; syncytiotrophoblast [Kudo 2004b, Sedlmayr 2002]; decidua (strong expression in stromal and glandular epithelial cells of the first trimester decidua) [Ligam 2005]; placenta (in the first and second trimester placenta the enzyme is localized to the syncytiotrophoblast, stroma and macrophages. In term placenta confined mainly to vascular endothelial cells of villous blood vessels, and to macrophages within the fetal villus) [Ligam 2005]; B-lymphocyte [Kai 2004]; T-lymphocyte [Kai 2004, Eleftheriadis 2016, Li 2017]; natural killer cell [Kai 2004]; peripheral blood mononuclear cell (K562 from human erythroleukemia, human hepatocellular carcinoma cell line HepG2) [Kai 2004]; bone marrow (marrow stromal cell or mesenchymal stem cells (MSC)) [Meisel 2004]; brain (microvascular endothelial cell, HBMEC) [Daubener 2001]; cervical epithelium (very irregular activity) [Sedlmayr 2002]; decidua (in glandular epithelium in first trimester pregnancy) [Sedlmayr 2002]; fallopian tube [Sedlmayr 2002]; mesenchymal epithelium [Sedlmayr 2002]; endometrial glandular and surface epithelial cells exhibit strong activity during the secretory phase [Sedlmayr 2002]; reproductive system [Sedlmayr 2002]; cerebrospinal fluid (from humans suffering from inflammatory neurological disorders exhibit increased IDO activity) [Thomas 1999]; lung (cancer bearing lung exhibits 20fold increase in IDO activity) [Thomas 1999]; monocyte (induced by alpha-, beta- and gamma-interferon) [Thomas 1999]; skin fibroblast [Thomas 1999]; synovial fibroblast [Thomas 1999]; endothelial cell (arterially derived, express little indoleamine 2,3-dioxygenase, which is poorly upregulated upon activation (except by mycoplasma)) [Beutelspacher 2006]; HSVEC cell (i.e. human umbilical vein endothelial cell, express little indoleamine 2,3-dioxygenase, which is poorly upregulated upon activation (except by mycoplasma)) [Beutelspacher 2006]; HUVEC cell (in HUVEC cells the enzyme is upregulated by incubation with cytokines or in mycoplasma-infected cells. Inhibition of indoleamine 2,3-dioxygenase improves ability of HUVEC cells to stimulate T-cell proliferation) [Beutelspacher 2006]; intestine [Takikawa 2005]; placenta (term placenta) [Takikawa 2005]; dendritic cell (tumor-associated dendritic cell, indoleamine 2,3-dioxygenase is up-regulated after maturation of dendritic cells in presence of prostaglandin E2) [von Bergwelt-Baildon 2006]

References:
[Badawy 1979] Badawy, A.A. Central role of tryptophan pyrrolase in haem metabolism (1979), Biochem. Soc. Trans., 7, 575-583.
[Thomas 1994] Thomas, S.R.; Mohr, D.; Stocker, R. Nitric oxide inhibits indoleamine 2,3-dioxygenase activity in interferon-gamma primed mononuclear phagocytes (1994), J. Biol. Chem., 269, 14457-14464.
[Hissong 1995] Hissong, B.D.; Byrne, G.I.; Padilla, M.L.; Carlin, J.M. Upregulation of interferon-induced indoleamine 2,3-dioxygenase in human macrophage cultures by lipopolysaccharide, muramyl tripeptide, and interleukin-1 (1995), Cell. Immunol., 160, 264-269.
[Takikawa 2001] Takikawa, O.; Littlejohn, T.K.; Truscott, R.J.W. Indoleamine 2,3-dioxygenase in the human lens, the first enzyme in the synthesis of UV filters (2001), Exp. Eye Res., 72, 271-277.
[Kudo 2001] Kudo, Y.; Boyd, C.A.R.; Sargent, I.L.; Redman, C.W.G. Tryptophan degradation by human placental indoleamine 2,3-dioxygenase regulates lymphocyte proliferation (2001), J. Physiol., 535, 207-215.
[Kudo 2000] Kudo, Y.; Boyd, C.A.R. Human placental indoleamine 2,3-dioxygenase: cellular localization and characterization of an enzyme preventing fetal rejection (2000), Biochim. Biophys. Acta, 1500, 119-124.
[Musso 1994] Musso, T.; Gusella, G.L.; Brooks, A.; Longo, D.L.; Varesio, L. Interleukin-4 inhibits indoleamine 2,3-dioxygenase expression in human monocytes (1994), Blood, 83, 1408-1411.
[Terness 2002] Terness, P.; Bauer, T.M.; Rose, L.; Dufter, C.; Watzlik, A.; Simon, H.; Opelz, G. Inhibition of allogeneic T cell proliferation by indoleamine 2,3-dioxygenase-expressing dendritic cells: mediation of suppression by tryptophan metabolites (2002), J. Exp. Med., 196, 447-457.
[Comings 1995] Comings, D.E.; Muhleman, D.; Dietz, G.; Sherman, M.; Forest, G.L. Sequence of human tryptophan 2,3-dioxygenase (TDO2): presence of a glucocorticoid response-like element composed of a GTT repeat and an intronic CCCCT repeat (1995), Genomics, 29, 390-396.
[Kadoya 1992] Kadoya, A.; Tone, S.; Mareda, H.; Minatogawa, Y.; Kido, R. Gene structure of human indoleamine 2,3-dioxygenase (1992), Biochem. Biophys. Res. Commun., 189, 530-536.
[Dai 1990] Dai, W.; Gupta, S.L. Molecular cloning, sequencing and expression of human interferon-gamma-inducible indoleamine 2,3-dioxygenase cDNA (1990), Biochem. Biophys. Res. Commun., 168, 1-8.
[Tone 1990] Tone, S.; Takikawa, O.; Habara-Ohkubo, A.; Kadoxa, A.; Yoshida, R.; Kido, R. Primary structure of human indoleamine 2,3-dioxygenase deduced from the nucleotide sequence of its cDNA (1990), Nucleic Acids Res., 18, 367.
[Kwidzinski 2003] Kwidzinski, E.; Bunse, J.; Kovac, A.D.; Ullrich, O.; Zipp, F.; Nitsch, R.; Bechmann, I. IDO (indolamine 2,3-dioxygenase) expression and function in the CNS (2003), Adv. Exp. Med. Biol., 527, 113-118.
[Takikawa 2003] Takikawa, O.; Truscott, R.J.; Fukao, M.; Miwa, S. Age-related nuclear cataract and indoleamine 2,3-dioxygenase-initiated tryptophan metabolism in the human lens (2003), Adv. Exp. Med. Biol., 527, 277-285.
[Sedlmayr 2003] Sedlmayr, P.; Semlitsch, M.; Gebru, G.; Karpf, E.; Reich, O.; Tang, T.; Wintersteiger, R.; Takikawa, O.; Dohr, G. Expression of indoleamine 2,3-dioxygenase in carcinoma of human endometrium and uterine cervix (2003), Adv. Exp. Med. Biol., 527, 91-95.
[Kudo 2004a] Kudo, Y.; Hara, T.; Katsuki, T.; Toyofuku, A.; Katsura, Y.; Takikawa, O.; Fujii, T.; Ohama, K. Mechanisms regulating the expression of indoleamine 2,3-dioxygenase during decidualization of human endometrium (2004), Hum. Reprod., 19, 1222-1230.
[von Bubnoff 2004] von Bubnoff, D.; Bausinger, H.; Matz, H.; Koch, S.; Hacker, G.; Takikawa, O.; Bieber, T.; Hanau, D.; de la Salle, H. Human epidermal langerhans cells express the immunoregulatory enzyme indoleamine 2,3-dioxygenase (2004), J. Invest. Dermatol., 123, 298-304.
[Kudo 2004b] Kudo, Y.; Boyd, C.A.; Spyropoulou, I.; Redman, C.W.; Takikawa, O.; Katsuki, T.; Hara, T.; Ohama, K.; Sargent, I.L. Indoleamine 2,3-dioxygenase: distribution and function in the developing human placenta (2004), J. Reprod. Immunol., 61, 87-98.
[Ligam 2005] Ligam, P.; Manuelpillai, U.; Wallace, E.M.; Walker, D. Localisation of indoleamine 2,3-dioxygenase and kynurenine hydroxylase in the human placenta and decidua: implications for role of the kynurenine pathway in pregnancy (2005), Placenta, 26, 498-504.
[Kai 2004] Kai, S.; Goto, S.; Tahara, K.; Sasaki, A.; Tone, S.; Kitano, S. Indolamine 2,3-dioxygenase is necessary for cytolytic activity of natural killer cells (2004), Scand. J. Immunol., 59, 177-182.
[Watanabe 1980] Watanabe, Y.; Fujiwara, M.; Yoshida, R.; Hayaishi, O. Stereospecificity of hepatic L-tryptophan 2,3-dioxygenase (1980), Biochem. J., 189, 393-405.
[Meisel 2004] Meisel, R.; Zibert, A.; Laryea, M.; Gobel, U.; Daubener, W.; Dilloo, D. Human bone marrow stromal cells inhibit allogeneic T-cell responses by indoleamine 2,3-dioxygenase-mediated tryptophan degradation (2004), Blood, 103, 4619-4621.
[Daubener 2001] Daubener, W.; Spors, B.; Hucke, C.; Adam, R.; Stins, M.; Kim, K.S.; Schroten, H. Restriction of Toxoplasma gondii growth in human brain microvascular endothelial cells by activation of indoleamine 2,3-dioxygenase (2001), Infect. Immun., 69, 6527-6531.
[Sedlmayr 2002] Sedlmayr, P.; Blaschitz, A.; Wintersteiger, R.; Semlitsch, M.; Hammer, A.; MacKenzie, C.R.; Walcher, W.; Reich, O.; Takikawa, O.; Dohr, G. Localization of indoleamine 2,3-dioxygenase in human female reproductive organs and the placenta (2002), Mol. Hum. Reprod., 8, 385-391.
[Yasui 1986] Yasui, H.; Takai, K.; Yoshida, R.; Hayaishi, O. Interferon enhances tryptophan metabolism by inducing pulmonary indoleamine 2,3-dioxygenase: its possible occurrence in cancer patients (1986), Proc. Natl. Acad. Sci. USA, 83, 6622-6626.
[Thomas 1999] Thomas, S.R.; Stocker, R. Redox reactions related to indoleamine 2,3-dioxygenase and tryptophan metabolism along the kynurenine pathway (1999), Redox Rep., 4, 199-220.
[Beutelspacher 2006] Beutelspacher, S.C.; Tan, P.H.; McClure, M.O.; Larkin, D.F.; Lechler, R.I.; George, A.J. Expression of indoleamine 2,3-dioxygenase (IDO) by endothelial cells: implications for the control of alloresponses (2006), Am. J. Transplant., 6, 1320-1330.
[Takikawa 2005] Takikawa, O. Biochemical and medical aspects of the indoleamine 2,3-dioxygenase-initiated L-tryptophan metabolism (2005), Biochem. Biophys. Res. Commun., 338, 12-19.
[von Bergwelt-Baildon 2006] von Bergwelt-Baildon, M.S.; Popov, A.; Saric, T.; Chemnitz, J.; Classen, S.; Stoffel, M.S.; Fiore, F.; Roth, U.; Beyer, M.; Debey, S.; Wickenhauser, C.; Hanisch, F.G.; Schultze, J.L. CD25 and indoleamine 2,3-dioxygenase are up-regulated by prostaglandin E2 and expressed by tumor-associated dendritic cells in vivo: additional mechanisms of T-cell inhibition (2006), Blood, 108, 228-237.
[Basran 2008] Basran, J.; Rafice, S.A.; Chauhan, N.; Efimov, I.; Cheesman, M.R.; Ghamsari, L.; Raven, E.L. A kinetic, spectroscopic, and redox study of human tryptophan 2,3-dioxygenase (2008), Biochemistry, 47, 4752-4760.
[Ball 2007] Ball, H.J.; Sanchez-Perez, A.; Weiser, S.; Austin, C.J.; Astelbauer, F.; Miu, J.; McQuillan, J.A.; Stocker, R.; Jermiin, L.S.; Hunt, N.H. Characterization of an indoleamine 2,3-dioxygenase-like protein found in humans and mice (2007), Gene, 396, 203-213.
[Schmidt 2009] Schmidt, S.K.; Mueller, A.; Heseler, K.; Woite, C.; Spekker, K.; MacKenzie, C.R.; Daeubener, W. Antimicrobial and immunoregulatory properties of human tryptophan 2,3-dioxygenase (2009), Eur. J. Immunol., 39, 2755-2764.
[Cherayil 2009] Cherayil, B.J. Indoleamine 2,3-dioxygenase in intestinal immunity and inflammation (2009), Inflamm. Bowel Dis., 15, 1391-1396.
[Nishizawa 2010] Nishizawa, H.; Kato, T.; Ota, S.; Nishiyama, S.; Pryor-Koishi, K.; Suzuki, M.; Tsutsumi, M.; Inagaki, H.; Kurahashi, H.; Udagawa, Y. Genetic variation in the indoleamine 2,3-dioxygenase gene in pre-eclampsia (2010), Am. J. Reprod. Immunol., 64, 68-76.
[Soerensen 2011] Soerensen, R.B.; Hadrup, S.R.; Svane, I.M.; Hjortso, M.C.; Thor Straten, P.; Andersen, M.H. Indoleamine 2,3-dioxygenase specific, cytotoxic T cells as immune regulators (2011), Blood, 117, 2200-2210.
[Di Pucchio 2010] Di Pucchio, T.; Danese, S.; De Cristofaro, R.; Rutella, S. Inhibitors of indoleamine 2,3-dioxygenase: a review of novel patented lead compounds (2010), Expert Opin. Ther. Pat., 20, 229-250.
[Mailankot 2010] Mailankot, M.; Nagaraj, R.H. Induction of indoleamine 2,3-dioxygenase by interferon-gamma in human lens epithelial cells: apoptosis through the formation of 3-hydroxykynurenine (2010), Int. J. Biochem. Cell Biol., 42, 1446-1454.
[Jiang 2010] Jiang, G.M.; He, Y.W.; Fang, R.; Zhang, G.; Zeng, J.; Yi, Y.M.; Zhang, S.; Bu, X.Z.; Cai, S.H.; Du, J. Sodium butyrate down-regulation of indoleamine 2, 3-dioxygenase at the transcriptional and post-transcriptional levels (2010), Int. J. Biochem. Cell Biol., 42, 1840-1846.
[Tattevin 2010] Tattevin, P.; Monnier, D.; Tribut, O.; Dulong, J.; Bescher, N.; Mourcin, F.; Uhel, F.; Le Tulzo, Y.; Tarte, K. Enhanced indoleamine 2,3-dioxygenase activity in patients with severe sepsis and septic shock (2010), J. Infect. Dis., 201, 956-966.
[Avril 2010] Avril, T.; Saikali, S.; Vauleon, E.; Jary, A.; Hamlat, A.; De Tayrac, M.; Mosser, J.; Quillien, V. Distinct effects of human glioblastoma immunoregulatory molecules programmed cell death ligand-1 (PDL-1) and indoleamine 2,3-dioxygenase (IDO) on tumour-specific T cell functions (2010), J. Neuroimmunol., 225, 22-33.
[Samikkannu 2010] Samikkannu, T.; Rao, K.V.; Gandhi, N.; Saxena, S.K.; Nair, M.P. Human immunodeficiency virus type 1 clade B and C Tat differentially induce indoleamine 2,3-dioxygenase and serotonin in immature dendritic cells: Implications for neuroAIDS (2010), J. NeuroVirol., 16, 255-263.
[Mao 2011] Mao, R.; Zhang, J.; Jiang, D.; Cai, D.; Levy, J.M.; Cuconati, A.; Block, T.M.; Guo, J.T.; Guo, H. Indoleamine 2,3-dioxygenase mediates the antiviral effect of gamma interferon against hepatitis B virus in human hepatocyte-derived cells (2011), J. Virol., 85, 1048-1057.
[Mouratidis 2010] Mouratidis, P.X.; George, A.J. Transfection of indoleamine 2,3 dioxygenase in primary endothelial cells (2010), Methods Mol. Biol., 616, 149-159.
[Orabona 2011] Orabona, C.; Grohmann, U. Indoleamine 2,3-dioxygenase and regulatory function: tryptophan starvation and beyond (2011), Methods Mol. Biol., 677, 269-280.
[Bonda 2010] Bonda, D.J.; Mailankot, M.; Stone, J.G.; Garrett, M.R.; Staniszewska, M.; Castellani, R.J.; Siedlak, S.L.; Zhu, X.; Lee, H.G.; Perry, G.; Nagaraj, R.H.; Smith, M.A. Indoleamine 2,3-dioxygenase and 3-hydroxykynurenine modifications are found in the neuropathology of Alzheimer’s disease (2010), Redox Rep., 15, 161-168.
[Fatokun 2013] Fatokun, A.A.; Hunt, N.H.; Ball, H.J. Indoleamine 2,3-dioxygenase 2 (IDO2) and the kynurenine pathway: characteristics and potential roles in health and disease (2013), Amino Acids, 45, 1319-1329.
[Capece 2011] Capece, L.; Lewis-Ballester, A.; Marti, M.A.; Estrin, D.A.; Yeh, S.R. Molecular basis for the substrate stereoselectivity in tryptophan dioxygenase (2011), Biochemistry, 50, 10910-10918.
[Pantouris 2014] Pantouris, G.; Serys, M.; Yuasa, H.J.; Ball, H.J.; Mowat, C.G. Human indoleamine 2,3-dioxygenase-2 has substrate specificity and inhibition characteristics distinct from those of indoleamine 2,3-dioxygenase-1 (2014), Amino Acids, 46, 2155-2163 .
[Kolawole 2015] Kolawole, A.O.; Hixon, B.P.; Dameron, L.S.; Chrisman, I.M.; Smirnov, V.V. Catalytic activity of human indoleamine 2,3-dioxygenase (hIDO1) at low oxygen (2015), Arch. Biochem. Biophys., 570, 47-57 .
[Tomek 2017] Tomek, P.; Palmer, B.D.; Flanagan, J.U.; Sun, C.; Raven, E.L.; Ching, L.M. Discovery and evaluation of inhibitors to the immunosuppressive enzyme indoleamine 2,3-dioxygenase 1 (IDO1) probing the active site-inhibitor interactions (2017), Eur. J. Med. Chem., 126, 983-996 .
[Eleftheriadis 2015] Eleftheriadis, T.; Pissas, G.; Antoniadi, G.; Liakopoulos, V.; Stefanidis, I. Indoleamine 2,3-dioxygenase depletes tryptophan, activates general control non-derepressible 2 kinase and down-regulates key enzymes involved in fatty acid synthesis in primary human CD4+ T cells (2015), Immunology, 146, 292-300 .
[Eleftheriadis 2016] Eleftheriadis, T.; Pissas, G.; Sounidaki, M.; Tsogka, K.; Antoniadis, N.; Antoniadi, G.; Liakopoulos, V.; Stefanidis, I. Indoleamine 2,3-dioxygenase, by degrading L-tryptophan, enhances carnitine palmitoyltransferaseI activity and fatty acid oxidation, and exerts fatty acid-dependent effects in human alloreactive CD4+ T-cells (2016), Int. J. Mol. Med., 38, 1605-1613 .
[Booth 2015] Booth, E.S.; Basran, J.; Lee, M.; Handa, S.; Raven, E.L. Substrate oxidation by indoleamine 2,3-dioxygenase evidence for a common reaction mechanism (2015), J. Biol. Chem., 290, 30924-30930 .
[Yuasa 2015] Yuasa, H.J.; Ball, H.J. Efficient tryptophan-catabolizing activity is consistently conserved through evolution of TDO enzymes, but not IDO enzymes (2015), J. Exp. Zool. B, 324, 128-140 .
[Wu 2015] Wu, J.S.; Lin, S.Y.; Liao, F.Y.; Hsiao, W.C.; Lee, L.C.; Peng, Y.H.; Hsieh, C.L.; Wu, M.H.; Song, J.S.; Yueh, A.; Chen, C.H.; Yeh, S.H.; Liu, C.Y.; Lin, S.Y.; Yeh, T.K.; Hsu, J.T.; Shih, C.; Ueng, S.H.; Hung, M.S.; Wu, S.Y. Identification of substituted naphthotriazolediones as novel tryptophan 2,3-dioxygenase (TDO) inhibitors through structure-based virtual screening (2015), J. Med. Chem., 58, 7807-7819 .
[Li 2017] Li, R.; Li, H.; Sun, Q.; Liu, L.; Zhang, C.; Ren, X. Indoleamine 2,3-dioxygenase regulates T cell activity through Vav1/Rac pathway (2017), Mol. Immunol., 81, 102-107 .
[Gonzalez Esquivel 2017] Gonzalez Esquivel, D.; Ramirez-Ortega, D.; Pineda, B.; Castro, N.; Rios, C.; Perez de la Cruz, V. Kynurenine pathway metabolites and enzymes involved in redox reactions (2017), Neuropharmacology, 112, 331-345 .
[Yamamoto 2014] Yamamoto, R.; Yamamoto, Y.; Imai, S.; Fukutomi, R.; Ozawa, Y.; Abe, M.; Matuo, Y.; Saito, K. Effects of various phytochemicals on indoleamine 2,3-dioxygenase 1 activity galanal is a novel, competitive inhibitor of the enzyme (2014), PLoS ONE, 9, e88789 .
[Costabile 2017] Costabile, M.; Bassal, N.K.; Gerber, J.P.; Hughes, B.P. Inhibition of indoleamine 2,3-dioxygenase activity by fatty acids and prostaglandins A structure function analysis (2017), Prostaglandins Leukot. Essent. Fatty Acids, 122, 7-15 .
[Lin 2018] Lin, S.Y.; Yeh, T.K.; Song, J.S.; Hung, M.S.; Cheng, M.F.; Liao, F.Y.; Li, A.S.; Cheng, S.Y.; Lin, L.M.; Chiu, C.H.; Wu, M.H.; Lin, Y.J.; Hsiao, W.; Sun, M.; Wang, Y.H.; Huang, C.H.; Tang, Y.C.; Chang, H.H.; Huang, Z.T.; Chao, Y.S.; Shih, C.; Pan, S.L.; Wu, S.Y.; Kuo, C.C.; Ueng, S.H. 4-Bromophenylhydrazinyl benzenesulfonylphenylureas as indoleamine 2,3-dioxygenase inhibitors with in vivo target inhibition and anti-tumor efficacy (2018), Bioorg. Chem., 77, 600-607 .
[Griglio 2018] Griglio, A.; Torre, E.; Serafini, M.; Bianchi, A.; Schmid, R.; Coda Zabetta, G.; Massarotti, A.; Sorba, G.; Pirali, T.; Fallarini, S. A multicomponent approach in the discovery of indoleamine 2,3-dioxygenase 1 inhibitors Synthesis, biological investigation and docking studies (2018), Bioorg. Med. Chem. Lett., 28, 651-657 .
[Kong 2020] Kong, K.M.; Zhang, J.W.; Liu, B.Z.; Meng, G.R.; Zhang, Q. Discovery of 5-(pyridin-3-yl)-1H-indole-4,7-diones as indoleamine 2,3-dioxygenase 1 (IDO1) inhibitors (2020), Bioorg. Med. Chem. Lett., 30, 126901 .
[Li 2020] Li, Y.; Zhang, S.; Wang, R.; Cui, M.; Liu, W.; Yang, Q.; Kuang, C. Synthesis of novel tryptanthrin derivatives as dual inhibitors of indoleamine 2,3-dioxygenase 1 and tryptophan 2,3-dioxygenase (2020), Bioorg. Med. Chem. Lett., 30, 127159 .
[Klar 2020] Klar, R.; Michel, S.; Schell, M.; Hinterwimmer, L.; Zippelius, A.; Jaschinski, F. A highly efficient modality to block the degradation of tryptophan for cancer immunotherapy locked nucleic acid-modified antisense oligonucleotides to inhibit human indoleamine 2,3-dioxygenase 1/tryptophan 2,3-dioxygenase expression (2020), Cancer Immunol. Immunother., 69, 57-67 .
[Xu 2017] Xu, H.; Song, Y.; Yang, Q. A novel high throughput virtual screening protocol to discover new indoleamine 2,3-dioxygenase 1 (IDO1) inhibitors (2017), Chem. Pharm. Bull., 65, 714-717 .
[Kwon 2019] Kwon, M.; Ko, S.K.; Jang, M.; Kim, G.H.; Ryoo, I.J.; Son, S.; Ryu, H.W.; Oh, S.R.; Lee, W.K.; Kim, B.Y.; Jang, J.H.; Ahn, J.S. Inhibitory effects of flavonoids isolated from Sophora flavescens on indoleamine 2,3-dioxygenase 1 activity (2019), J. Enzyme Inhib. Med. Chem., 34, 1481-1488 .
[Roehrig 2019] Roehrig, U.F.; Reynaud, A.; Majjigapu, S.R.; Vogel, P.; Pojer, F.; Zoete, V. Inhibition mechanisms of indoleamine 2,3-dioxygenase 1 (IDO1) (2019), J. Med. Chem., 62, 8784-8795 .
[Ning 2021] Ning, X.L.; Li, Y.Z.; Huo, C.; Deng, J.; Gao, C.; Zhu, K.R.; Wang, M.; Wu, Y.X.; Yu, J.L.; Ren, Y.L.; Luo, Z.Y.; Li, G.; Chen, Y.; Wang, S.Y.; Peng, C.; Yang, L.L.; Wang, Z.Y.; Wu, Y.; Qian, S.; Li, G.B. X-ray structure-guided discovery of a potent, orally bioavailable, dual human indoleamine/tryptophan 2,3-dioxygenase (hIDO/hTDO) inhibitor that shows activity in a mouse model of Parkinsons disease (2021), J. Med. Chem., 64, 8303-8332 .
[Bando 2018] Bando, H.; Lee, Y.; Sakaguchi, N.; Pradipta, A.; Ma, J.S.; Tanaka, S.; Cai, Y.; Liu, J.; Shen, J.; Nishikawa, Y.; Sasai, M.; Yamamoto, M. Inducible nitric oxide synthase is a key host factor for Toxoplasma GRA15-dependent disruption of the gamma interferon-induced antiparasitic human response (2018), mBio, 9, e01738-18 .
[Zhao 2019] Zhao, H.; Sun, P.; Guo, W.; Wang, Y.; Zhang, A.; Meng, L.; Ding, C. Discovery of indoleamine 2,3-dioxygenase 1 (IDO-1) inhibitors based on ortho-naphthaquinone-containing natural product (2019), Molecules, 24, 1059 .
[Sari 2019] Sari, S.; Tomek, P.; Leung, E.; Reynisson, J. Discovery and characterisation of dual inhibitors of tryptophan 2,3-dioxygenase (TDO2) and indoleamine 2,3-dioxygenase 1 (IDO1) using virtual screening (2019), Molecules, 24, 4346 .
[Dolsak 2021] Dolsak, A.; Gobec, S.; Sova, M. Indoleamine and tryptophan 2,3-dioxygenases as important future therapeutic targets (2021), Pharmacol. Ther., 221, 107746 .